MNXR118508: reaction in the MetaNetX namespace

Reaction: (2E)-3-(2,4-dihydroxy-5-methoxyphenyl)prop-2-enoic acid (MNXM114427) + CO2 (MNXM13) + succinate (MNXM25) = 2-oxoglutarate (MNXM1368744) + H(+) (MNXM1) + (E)-ferulate (MNXM573) + O2 (MNXM735438)
Mass and charge balanced.

The same reaction in each source database:
- MetaCyc RXN-14071: ferulate + 2-oxoglutarate + dioxygen => (E)-6'-hydroxyferulate + succinate + CO2
- ModelSEED rxn41605: O2 + 2-Oxoglutarate + Ferulate = CO2 + Succinate + (E)-6'-hydroxyferulate
